Possible Homo sapiens genes, matched automatically to the figure's text: GPER1, PIK3CA, PIK3CG, PIK3R3, PIK3R4, PIK3CB, PIK3CD, PIK3R5, PIK3R6, BCL2, AKT2, AKT3, AKT1, MYC

Caption: Estrogen-related signaling in HPV+ cells. Circulating estrogen interacts with its receptors and multiple interactions can contribute to the growth and death of HPV-infected cells. (A): HPV and estrogen in carcinogenesis. Interactions between estrogen and GPER1 or ER have shown to activate the PI3K pathway. This enhances Bcl2 expression and inhibits apoptosis. The PI3K pathway also activates c-Myc and cyclin D1. This enhances cell cycle progression and the promotion of the G1 to S transition enhances viral replication. Moreover, mouse studies have shown that the expression of HPV E7 and ERα are necessary for cervical cancer development. (B): HPV and estrogen as a possible treatment paradigm. Estrogen activation of phosphodiesterase 3A (PDE3A) stabilizes protein turnover of Schlafen 12 (SLFN12). SLFN12 binds to ribosomes and stops ER protein translation, including blocking Bcl2 and Mcl1. This induces cytochrome C release from the mitochondria and initiates apoptosis. Estrogen and ERα have also shown to interact with HPV 16 E6 and E7 to enhance HPV+ cell sensitivity to estrogen. Moreover, estrogen and ERα have been shown to interact with the HPV16 LCR to inhibit HPV transcription. Finally, HPV has been shown to enhance the expression of ERα and this correlates with enhanced clinical outcomes.
Paper: The Relationship between Estrogen-Related Signaling and Human Papillomavirus Positive Cancers. Claire D. James, et al. Pathogens. 2020 May;9(5):403. PMC7281727, F2a
Pathway figure: Relationship between Estrogen-Related Signaling and Human Papillomavirus Positive Cancers
